Escherichia coli serotype O:9 O antigen (cpd46163) in ModelSEED biochemistry

formula C148H245NO86P3R, charge -3; SMILES COP(=O)([O-])O[C@@H]1[C@H](O)[C@@H](O*O[C@@H]2[C@H](O)[C@@H](O[C@@H]3[C@H](O)[C@@H](O[C@@H]4[C@@H](O[C@@H]5[C@@H](O[C@@H]6[C@@H](O[C@@H]7[C@H](O)[C@@H](O[C@@H]8[C@H](O)[C@@H](O[C@@H]9[C@@H](O[C@@H]%10[C@@H](O[C@@H]%11[C@@H](O[C@@H]%12[C@H](O)[C@@H](O[C@@H]%13[C@H](O)[C@@H](O[C@@H]%14[C@H](O)[C@@H](O[C@H]%15[C@H](O)[C@@H](CO)O[C@H](OP(=O)([O-])OP(=O)([O-])OC/C=C(/C)CC/C=C(/C)CC/C=C(/C)CC/C=C(/C)CC/C=C(/C)CC/C=C(/C)CC/C=C(/C)CC/C=C(/C)CC/C=C(\C)CC/C=C(\C)CCC=C(C)C)[C@@H]%15NC(C)=O)O[C@H](CO)[C@H]%14O)O[C@H](CO)[C@H]%13O)O[C@H](CO)[C@H]%12O)O[C@H](CO)[C@@H](O)[C@@H]%11O)O[C@H](CO)[C@@H](O)[C@@H]%10O)O[C@H](CO)[C@@H](O)[C@@H]9O)O[C@H](CO)[C@H]8O)O[C@H](CO)[C@H]7O)O[C@H](CO)[C@@H](O)[C@@H]6O)O[C@H](CO)[C@@H](O)[C@@H]5O)O[C@H](CO)[C@@H](O)[C@@H]4O)O[C@H](CO)[C@H]3O)O[C@H](CO)[C@H]2O)O[C@H](CO)[C@H]1O

Synonyms: 3-O-methylphospho-alpha-D-Man-(1->2)-[alpha-D-Man-(1->3)-alpha-D-Man-(1->2)-alpha-D-Man-(1->2)-alpha-D-Man-(1->2)-alpha-D-Man-(1->3)]n-alpha-D-Man-(1->3)-alpha-D-Man-(1->3)-alpha-D-Man-(1->3)-alphaGlcNAc-PP-Und; 3-O-methylphospho-alpha-D-mannosyl-(1->2)-[alpha-D-mannosyl-(1->3)-alpha-D-mannosyl-(1->2)-alpha-D-mannosyl-(1->2)-alpha-D-mannosyl-(1->2)-alpha-D-mannosyl-(1->3)]n-alpha-D-mannosyl-(1->3)-alpha-D-mannosyl-(1->3)-alpha-D-mannosyl-(1->3)-N-acetyl-alpha-D-glucosaminyl-diphospho-ditrans,octacis-undecaprenol

MetaCyc CPD-24283

Formed in:
- S-Adenosyl-L-methionine + 3-O-phospho-alpha-D-Man-(1->2)-[alpha-D-Man-(1->3)-alpha-D-Man-(1->2)-alpha-D-Man-(1->2)-alpha-D-Man-(1->2)-alpha-D-Man-(1->3)]n-alpha-D-Man-(1->3)-alpha-D-Man-(1->3)-alpha-D-Man-(1->3)-alphaGlcNAc-PP-Und <=> S-Adenosyl-homocysteine + Escherichia coli serotype O:9 O antigen (rxn57156)
- H2O [inside] + ATP [outside] + Escherichia coli serotype O:9 O antigen [inside] => ADP [inside] + Phosphate [inside] + H+ [inside] + Escherichia coli serotype O:9 O antigen [outside] (rxn59287)